MNXR97516: Demethylcitalopram demethylase

Reaction: H(+) (MNXM1) + formate (MNXM39) + Didemethylcitalopram (MNXM7300) = Demethylcitalopram (MNXM5122) + O2 (MNXM735438)
Mass and charge balanced.
Compounds:
- H(+) (MNXM1; mnx:PROTON), H, charge 1, SMILES [H+]
- formate (MNXM39; chebi:15740), CHO2, charge -1, SMILES [H]C(=O)[O-]
- Didemethylcitalopram (MNXM7300; chebi:80604), C18H17FN2O, charge 0, SMILES N#CC1=CC2=C(C=C1)C(CCCN)(C1=CC=C(F)C=C1)OC2
- Demethylcitalopram (MNXM5122; chebi:80603), C19H19FN2O, charge 0, SMILES CNCCCC1(C2=CC=C(F)C=C2)OCC2=C1C=CC(C#N)=C2
- O2 (MNXM735438; chebi:15379), O2, charge 0, SMILES O=O

The same reaction in each source database:
- BiGG DMCITALDM (Demethylcitalopram demethylase): Formate + H+ + Didemethylcitalopram = O2 O2 + Demethylcitalopram
- ModelSEED rxn34680 (demethylcitalopram demethylase; R_DMCITALDM): O2 + Demethylcitalopram = Formate + H+ + Didemethylcitalopram
